MNXR173150: D-Galactose:NAD+ 1-oxidoreductase

Reaction: NADH + H(+) + D-galactono-1,4-lactone = beta-D-galactose + NAD(+)
Mass and charge balanced.
Compounds:
- NADH (MNXM10; chebi:57945), C21H27N7O14P2, charge -2, SMILES NC(=O)C1=CN([C@@H]2O[C@H](COP(=O)([O-])OP(=O)([O-])OC[C@H]3O[C@@H](N4C=NC5=C4N=CN=C5N)[C@H](O)[C@@H]3O)[C@@H](O)[C@H]2O)C=CC1
- H(+) (MNXM1; mnx:PROTON), H, charge 1, SMILES [H+]
- D-galactono-1,4-lactone (MNXM3005; chebi:15895), C6H10O6, charge 0, SMILES O=C1O[C@@H]([C@H](O)CO)[C@H](O)[C@H]1O
- beta-D-galactose (MNXM112; chebi:27667), C6H12O6, charge 0, SMILES OC[C@H]1O[C@@H](O)[C@H](O)[C@@H](O)[C@H]1O
- NAD(+) (MNXM8; chebi:57540), C21H26N7O14P2, charge -1, SMILES NC(=O)C1=CC=C[N+]([C@@H]2O[C@H](COP(=O)([O-])OP(=O)([O-])OC[C@H]3O[C@@H](N4C=NC5=C4N=CN=C5N)[C@H](O)[C@@H]3O)[C@@H](O)[C@H]2O)=C1
EC numbers: 1.1.1.48 (D-galactose 1-dehydrogenase)

The same reaction in each source database:
- ModelSEED rxn15124 (D-Galactose:NAD+ 1-oxidoreductase; D-galactose 1-dehydrogenase; D-galactose dehydrogenase; D-galactose:NAD+ 1-oxidoreductase; NAD+-dependent D-galactose dehydrogenase; R01094; beta-galactose dehydrogenase (ambiguous)): NAD + beta D-Galactose = NADH + H+ + D-Galactono-1,4-lactone
